A biosynthetic gene cluster
Organism: Streptomyces sp. SoC090715LN-17 (NCBI taxon 1898652)
Biosynthetic class: NRPS, Type I
Locus: LC177423.1
Annotation: completeness unknown, quality questionable.

Genes, in cluster order
- BAW27664.1 (472 aa, - strand): hypothetical protein
- BAW27665.1 (678 aa, + strand): aminotransferase. predicted role: biosynthetic, additional; domains Asn_synthase
- BAW27666.1 (403 aa, + strand): hypothetical protein
- BAW27667.1 (337 aa, + strand): hypothetical protein
- BAW27668.1 (522 aa, + strand): hypothetical protein. predicted role: biosynthetic, additional; domains PF00561
- BAW27669.1 (278 aa, + strand): glutamate--AmCP ligase. predicted role: biosynthetic, additional; domains ATP-grasp_3, RimK
- BAW27670.1 (590 aa, + strand): NRPS(A-T). predicted role: biosynthetic; domain order AMP-binding - PCP
- BAW27671.1 (412 aa, + strand): cytochrome P450. predicted role: biosynthetic, additional; domains p450
- BAW27672.1 (1030 aa, + strand): NRPS(A-T-C). predicted role: biosynthetic; domain order AMP-binding - PP-binding - Condensation_LCL
- BAW27673.1 (256 aa, + strand): NRPS (Te). predicted role: biosynthetic, additional; domain order Thioesterase
- BAW27674.1 (398 aa, - strand): amide synthase. predicted role: biosynthetic, additional; domains ATP-grasp_3
- BAW27675.1 (342 aa, + strand): AmCP-L-glutamyl-5-phosphate reducase. predicted role: biosynthetic, additional
- BAW27676.1 (290 aa, + strand): AmCP-L-glutamate kinase. predicted role: biosynthetic, additional
- BAW27677.1 (187 aa, + strand): adenylsulfate kinase
- BAW27678.1 (315 aa, + strand): sulfate adenyltransferase
- BAW27679.1 (451 aa, + strand): sulfate adenyltransferase. predicted role: biosynthetic, additional
- BAW27680.1 (385 aa, + strand): transporter
- BAW27681.1 (267 aa, + strand): transporter. predicted role: transport
- BAW27682.1 (296 aa, + strand): transporter. predicted role: transport
- BAW27683.1 (121 aa, - strand): hypothetical protein
- BAW27684.1 (234 aa, - strand): phosphopantetheinyl transferase. predicted role: biosynthetic, additional; domain order ACPS
- BAW27685.1 (65 aa, - strand): amino group carrier protein(AmCP)
- BAW27686.1 (323 aa, - strand): transketolase. predicted role: biosynthetic, additional
- BAW27687.1 (280 aa, - strand): transketolase. predicted role: biosynthetic, additional
- BAW27688.1 (431 aa, - strand): aminotransferase. predicted role: biosynthetic, additional; domains DegT_DnrJ_EryC1, Aminotran_5
- BAW27689.1 (345 aa, - strand): hypothetical protein
- BAW27690.1 (203 aa, - strand): hypothetical protein
- BAW27691.1 (217 aa, - strand): hypothetical protein
- BAW27692.1 (375 aa, + strand): AmCP-DADH carboxypeptidase. predicted role: biosynthetic, additional
- BAW27693.1 (1350 aa, + strand): NRPS(C-A-T-TE). predicted role: biosynthetic; domain order Condensation_LCL - AMP-binding - PCP - Thioesterase
- BAW27694.1 (383 aa, + strand): dehydrogenase. predicted role: biosynthetic, additional; domains Acyl-CoA_dh_N, Acyl-CoA_dh_M, Acyl-CoA_dh_1
- BAW27695.1 (384 aa, + strand): dehydrogenase. predicted role: biosynthetic, additional; domains Acyl-CoA_dh_1
- BAW27696.1 (270 aa, - strand): regulator. predicted role: regulatory
- BAW27697.1 (58 aa, - strand): hypothetical protein
- BAW27698.1 (987 aa, - strand): regulator. predicted role: regulatory
- BAW27699.1 (324 aa, - strand): amide synthase
- BAW27700.1 (185 aa, + strand): hypothetical protein
- BAW27701.1 (383 aa, + strand): dehydrogenase. predicted role: biosynthetic, additional; domains Acyl-CoA_dh_N, Acyl-CoA_dh_M, Acyl-CoA_dh_1
- BAW27702.1 (446 aa, + strand): oxygenase. predicted role: biosynthetic, additional
- BAW27703.1 (352 aa, + strand): oxidoreductase. predicted role: biosynthetic, additional; domains DAO
- BAW27704.1 (661 aa, + strand): ligase. predicted role: biosynthetic, additional; domains MetRS-like
- BAW27705.1 (505 aa, + strand): ligase. predicted role: biosynthetic, additional; domain order AMP-binding
- BAW27706.1 (87 aa, + strand): hypothetical protein. predicted role: biosynthetic, additional; domain order PP-binding
- BAW27707.1 (205 aa, + strand): acetyltransferase. predicted role: biosynthetic, additional
- BAW27708.1 (342 aa, + strand): acyltransferase
- BAW27709.1 (257 aa, - strand): dehydrogenase. predicted role: biosynthetic, additional; domain order PKS_KR
- BAW27710.1 (312 aa, + strand): esterase. predicted role: biosynthetic, additional
- BAW27711.1 (310 aa, + strand): acyltransferase. predicted role: biosynthetic, additional
- BAW27712.1 (87 aa, + strand): hypothetical protein. predicted role: biosynthetic, additional; domain order PKS_PP
- BAW27713.1 (661 aa, + strand): hypothetical protein
- BAW27714.1 (652 aa, + strand): hypothetical protein

Assembly line
Module Unk01 on BAW27693.1 (NRPS type1): adenylation selecting (2S,6R)-diamino-(5R,7)-dihydroxy-heptanoic acid [Structure-based inference; Homology]

References: PMID 28103675

This cluster makes s56-p1 (MIBiG BGC0001764).

Compounds
- s56-p1